A KEGG ortholog group

Pathways:
- Osteoclast differentiation (map04380)
- AGE-RAGE signaling pathway in diabetic complications (map04933)
- Alzheimer disease (map05010)
- Pathways of neurodegeneration - multiple diseases (map05022)
- Chemical carcinogenesis - reactive oxygen species (map05208)
- Lipid and atherosclerosis (map05417)
- Fluid shear stress and atherosclerosis (map05418)

Functional classification:
- KEGG Orthology (KO) > Brite Hierarchies > Protein families: genetic information processing > Membrane trafficking
- Membrane trafficking > Others > NADPH oxidases (Nox) and associated proteins > NADPH oxidases

Name of this ortholog: NADPH oxidase 1
KEGG ortholog K08008
Symbol: NOX1, MOX1

Genes in model organisms:
- Homo sapiens (human): CYBB, NOX1, NOX3
- Mus musculus (house mouse): Nox1
- Rattus norvegicus (rat): Nox1
- Danio rerio (zebrafish): nox1

Cross-references:
- GO: 0016175
- TC: 5.B.1.1.3

References:
- Arakawa N et al. Novel transcripts of Nox1 are regulated by alternative promoters and expressed under phenotypic modulation of vascular smooth muscle cells. Biochem J 398:303-10 (2006) doi:10.1042/BJ20060300
